MNXR148476: R03973

Reaction: 3-iodo-L-tyrosine (MNXM163676) + diiodine (MNXM945) = HI (MNXM730588) + 3,5-diiodo-L-tyrosine (MNXM730786)
Not balanced or not checked.
Compounds:
- 3-iodo-L-tyrosine (MNXM163676; chebi:59898), C9H10INO3, charge 0, SMILES [NH3+][C@@H](CC1=CC=C(O)C(I)=C1)C(=O)[O-]
- diiodine (MNXM945; chebi:17606), I2, charge 0, SMILES II
- HI (MNXM730588; seedM:cpd12742)
- 3,5-diiodo-L-tyrosine (MNXM730786; chebi:57506), C9H8I2NO3, charge -1, SMILES [NH3+][C@@H](CC1=CC(I)=C([O-])C(I)=C1)C(=O)[O-]
EC numbers: 1.11.1.8 (iodide peroxidase)

The same reaction in each source database:
- ModelSEED rxn06542 (R03973; Iodide:hydrogen-peroxide oxidoreductase): H+ + L-Diiodotyrosine + HI = I2 + 3-Iodo-L-tyrosine
